Organism: Escherichia coli K-12 MG1655
Source: EcoCyc 27.1

Reactions in order:
1. N-acetyl-D-glucosamine-6-phosphate + H2O => D-glucosamine-6-phosphate + acetate (EC 3.5.1.25)
   enzyme: N-acetylglucosamine-6-phosphate deacetylase, encoded by nagA (b0677); cofactors: Zn2+; inhibited by D-glucosamine-6-phosphate (noncompetitive), acetate (competitive), β-D-fructofuranose 6-phosphate; Km acetate 20000 µM, N-acetyl-D-glucosamine-6-phosphate 100 µM, N-acetyl-D-glucosamine-6-phosphate 200 µM, N-acetyl-D-glucosamine-6-phosphate 230 µM, N-acetyl-D-glucosamine-6-phosphate 300 µM, N-acetyl-D-glucosamine-6-phosphate 400 µM, N-acetyl-D-glucosamine-6-phosphate 640 µM, N-acetyl-D-glucosamine-6-phosphate 800 µM, N-acetyl-D-glucosamine-6-phosphate 80 µM; kcat N-acetyl-D-glucosamine-6-phosphate 35 /s, N-acetyl-D-glucosamine-6-phosphate 41 /s, N-acetyl-D-glucosamine-6-phosphate 58 /s, N-acetyl-D-glucosamine-6-phosphate 92 /s, N-acetyl-D-glucosamine-6-phosphate 96 /s, N-acetyl-D-glucosamine-6-phosphate 105 /s, N-acetyl-D-glucosamine-6-phosphate 163 /s, N-acetyl-D-glucosamine-6-phosphate 177 /s; evidence: experimental, PMID 4861885, 9143339, 16630633, 16568996, 17567047. Note: The purified enzyme can catalyze the reverse reaction is measurable in vitro, but it is probably physiologically insignificant [PMID 9143339].
2. D-glucosamine-6-phosphate + H2O <=> ammonium + β-D-fructofuranose 6-phosphate (EC 3.5.99.6)
   enzyme: glucosamine-6-phosphate deaminase, encoded by nagB (b0678); activated by probable N-acetylmannosamine-6-phosphate 2-epimerase (allosteric), PTSH-MONOMER (allosteric), uridylyl-[protein PII-1] (allosteric), N-acetyl-D-glucosamine-6-phosphate (allosteric); inhibited by 2-deoxy-2-amino glucitol-6-phosphate (competitive); Km α-D-glucosamine 6-phosphate 850 µM, α-D-glucosamine 6-phosphate 400 µM; kcat α-D-glucosamine 6-phosphate 220 /s; evidence: experimental, PMID 4861885, 322702, 1734962, 8240271, 7742311, 9601045, 10926504, 11513596, 11594728, 12051945, 14678787, 16168949, 16285712, 15667206, 27002132, 28634232, 29229699. Note: The enzyme from E. coli B was first isolated and later purified to homogeneity and characterized [PMID 13549465, 6375729, 2821923, 2111170].  Glucosamine-6-phosphate deaminase shows a preference for the α anomer of glucosamine-6-phosphate [PMID 322702].

Genes (2): nagA, nagB

Pathway name: N-acetylglucosamine degradation I

Identifier: GLUAMCAT-PWY
Synonyms: glucosamine degradation; N-acetyl-glucosamine degradation
Pathway class: N-acetylglucosamine degradation
Part of: superpathway of N-acetylglucosamine, N-acetylmannosamine and N-acetylneuraminate degradation
Linked pathways: D-glucosamine-6-phosphate -> chitobiose degradation -> an [HPr protein]-Nπ-phospho-L-histidine [in] + D-glucosamine [out] => D-glucosamine-6-phosphate [in] + an [HPr]-L-histidine [in]; N-acetyl-D-glucosamine-6-phosphate -> N-acetyl-D-glucosamine kinase -> mannose-specific PTS enzyme II -> N-acetylglucosamine-specific PTS enzyme II; β-D-fructofuranose 6-phosphate -> glycolysis I (from glucose 6-phosphate)
Evidence: experimental

Summary:
N-acetylglucosamine, which is relatively abundant in nature, being a constituent of chitosan, chitin, the cell walls of fungi as well as the cell walls, capsular polysaccharides, and outer membranes of bacteria, is an excellent total source of carbon, energy and nitrogen for E. coli. Because it enters the cell via a specific phosphotransferase system (PTS), the first intracellular species is N-acetyl-D-glucosamine-6-phosphate. Following the sequential removal of its acetyl and amino groups, it enters glycolysis as D-fructose-6-phosphate and hence flows through the pathways of central metabolism to satisfy the cell's need for precursor metabolites, reducing power, and metabolic energy. 

Growth on glucosamine is slower than growth on N-acetylglucosamine. The limiting factor appears to be the level of expression of glucosamine-6-phosphate deaminase [PMID 15838023].

Review: Mayer, C. and W. Boos, Hexose/Pentose and Hexitol/Pentitol Metabolism. EcoSal Module 3.4.1
